MNXR205333: reaction in the MetaNetX namespace

Reaction: 19-oxotestosterone + O2 = formate + 17beta-estradiol + H2O
Not balanced or not checked.

The same reaction in each source database:
- VMH HMR_2031: O2 + h + 19-Oxo-Testosterone => Water + Formate + estradiol
